phycoviolobilin biosynthesis (MetaCyc pathway; reactions matched in BKMS-react)

- phycocyanobilin:ferredoxin oxidoreductase (EC 1.3.7.5): (3Z)-phycocyanobilin + 4 oxidized ferredoxin = biliverdin IXalpha + 4 reduced ferredoxin
   note: natural substrates, generic, protein
   ids: KEGG R05817; MetaCyc 1.3.7.5-RXN; BRENDA BR40356
- heme oxygenase (biliverdin-producing, ferredoxin) (EC 1.14.15.20): protoheme + 6 reduced ferredoxin [iron-sulfur] cluster + 3 O2 + 6 H+ = biliverdin + Fe2+ + CO + 6 oxidized ferredoxin [iron-sulfur] cluster + 3 H2O
   note: natural substrates, generic, protein
   ids: MetaCyc RXN-17523; BRENDA BR51703
-  (EC 5.2.1): (2R,3Z)-phycocyanobilin = (2R,3E)-phycocyanobilin
   note: natural substrates
   ids: MetaCyc RXN-15986
- phycoerythrocyanin alpha-cysteine-84 phycoviolobilin lyase/isomerase (EC 4.4.1.31): [phycoerythrocyanin alpha-subunit]-Cys84-(15Z)-phycoviolobilin = apo-phycoerythrocyanin alpha-subunit + (2R,3E)-phycocyanobilin
   note: natural substrates
   ids: MetaCyc RXN-15988
Gene names in square brackets are Swiss-Prot proteins with that EC number.